Text mining of the figure suggests these Mus musculus genes: H20, Gh, H2

Caption: Proposed mechanism for urea carbon salvage in hibernating mammals during euthermic interbout arousals. Urea, endogenously produced in the liver, is transported by epithelial urea transporters from the blood into the cecal lumen, where it is hydrolyzed by ureolytic bacteria into NH3 and CO2. NH3 is subjected to different possible fates, some resulting in urea nitrogen incorporation into microbial and host tissue protein pools via microbial and host amino acid (AA) synthesis, a process called urea nitrogen salvage [2]. CO2 serves as the substrate for bacterial Wood-Ljungdahl pathway (WLP) carbon fixation producing acetate, a short chain fatty acid (SCFA) that is oxidized by gut microbes and host cells for energy, as well as serving other potential roles in the host (see text). The WLP reactions consume H2, which sustains an efficient fermentation environment for degradation of host compounds such as mucin glycoproteins. Together, this 2-step mutualism transforms urea from a waste molecule into a useful nutrient source and unlocks the value of other endogenous nutrient sources such as mucins for both host and microbe during the resource-limited hibernation season
Paper: Host-microbiome mutualism drives urea carbon salvage and acetogenesis during hibernation. Matthew D. Regan, et al. bioRxiv. 2025 Aug 19;123(1). PMC12393297, F5
Pathway figure: Proposed mechanism for urea carbon salvage in hibernating mammals during euthermic interbout arousals
